EFNB1 (ephrin-B1)
Signalling relations curated in SPIKE. Organism: Homo sapiens.

- Upstream: MIR204 inhibits (-) EFNB1. Real-Time RT-PCR [Lee 2010, PMID 20369013]
- Interacts with: NCK2 (IP) [PMID 16713569]; DVL1 [PMID 16362052, 19005214]; RGS3 (IP) [PMID 16189514]; SRC (IP) [PMID 16189514]; EGFR (Y2H) [PMID 17145710]